MNXR191329: (+)-epi-isozizaene,reduced-ferredoxin:oxygen oxidoreductase (5R-hydroxylating)

Reaction: 2 Reduced [2Fe-2S] ferredoxin (MNXM1096341) + (+)-epi-isozizaene (MNXM727899) + O2 (MNXM735438) = 2 Oxidized [2Fe-2S] ferredoxin (MNXM1096342) + (5R)-albaflavenol (MNXM733100) + H2O (WATER)
Not balanced or not checked.
Compounds:
- Reduced [2Fe-2S] ferredoxin (MNXM1096341; keggC:C22150)
- (+)-epi-isozizaene (MNXM727899; chebi:51458), C15H24, charge 0, SMILES CC1=C2CC[C@H](C)[C@]23CC[C@@H](C3)C1(C)C
- O2 (MNXM735438; chebi:15379), O2, charge 0, SMILES O=O
- Oxidized [2Fe-2S] ferredoxin (MNXM1096342; keggC:C22151)
- (5R)-albaflavenol (MNXM733100; chebi:51479), C15H24O, charge 0, SMILES CC1=C2[C@H](O)C[C@H](C)[C@]23CC[C@@H](C3)C1(C)C
- H2O (WATER; mnx:WATER), H2O, charge 0, SMILES [H]O[H]
EC numbers: 1.14.15.39 (epi-isozizaene 5-monooxygenase)

The same reaction in each source database:
- KEGG R08853 ((+)-epi-isozizaene,reduced-ferredoxin:oxygen oxidoreductase (5R-hydroxylating)): (+)-epi-Isozizaene + 2 Reduced [2Fe-2S] ferredoxin + 2 H+ + Oxygen <=> (5R)-Albaflavenol + 2 Oxidized [2Fe-2S] ferredoxin + H2O
